Relations of Homo sapiens H2BW4P in Comparative Toxicogenomics Database, through Pathway Commons
Gene-to-gene relations here were derived automatically, often by joining two papers through a shared chemical. They need not mean that one gene acts on the other.

H2BW4P has its expression controlled by NOG [PMID 27188386].
H2BW4P is affected by dorsomorphin [PMID 27188386]; entinostat [PMID 26272509, 27188386]; panobinostat [PMID 26272509, 27188386]; phenylmercury acetate [PMID 26272509, 27188386]; trichostatin A [PMID 26272509, 27188386]; valproic acid [PMID 23179753, 24383497, 26272509, 27188386, 28001369, 29154799].